A human disease entry

Genes
- (IOLOD) PDE10A (phosphodiesterase 10A)

Pathways
- Purine metabolism (hsa00230)
- cAMP signaling pathway (hsa04024)

This disease is Infantile-onset limb and orofacial dyskinesia.
KEGG disease H02388
Category: Nervous system disease

Infantile-onset limb and orofacial dyskinesia (IOLOD) is a hyperkinetic movement disorder due to homozygous mutations in PDE10A, that encodes a dual cAMP-cGMP phosphodiesterase. PDE10A is enriched in the medium spiny neurons of the corpus striatum.

Classification
- Human diseases in ICD-11 classification > 21 Symptoms, signs or clinical findings, not elsewhere classified > Symptoms, signs or clinical findings of the nervous system > Symptoms or signs involving the nervous system > MB47  Abnormality of tonus and reflex

Cross-references
- ICD-11: MB47.4
- MeSH: D020820
- OMIM: 616921

References
- Diggle CP et al. Biallelic Mutations in PDE10A Lead to Loss of Striatal PDE10A and a Hyperkinetic Movement Disorder with Onset in Infancy. Am J Hum Genet 98:735-43 (2016) doi:10.1016/j.ajhg.2016.03.015
